# Rhodocytin
KEGG compound C21791
Also called: Aggretin

Pathways:
* C-type lectin receptor signaling pathway (map04625)

Classification:
* Natural toxins > Venoms > Snake venoms > Hemorrhagins

Cross-references:
* PubChem: 355052571
